Functional orthologs of known cell cycle proteins in E. coli

Organism: Plasmodium falciparum 3D7
Source: Malaria Parasite Metabolic Pathways (MPMP)

Proteins in the map:
- PF3D7_0102200: ring-infected erythrocyte surface antigen
- PF3D7_0107000: centrin-1
- PF3D7_0108700: secreted ookinete protein, putative
- PF3D7_0109000: photosensitized INA-labeled protein PHIL1
- PF3D7_0109700: rRNA biogenesis protein RRP36
- PF3D7_0110400: DNA-directed RNA polymerase II subunit RPB9, putative
- PF3D7_0113300
- PF3D7_0201900: erythrocyte membrane protein 3
- PF3D7_0202500: early transcribed membrane protein 2
- PF3D7_0202600: nucleic acid binding protein, putative
- PF3D7_0203000: repetitive organellar protein, putative
- PF3D7_0205200: morn repeat protein, putative
- PF3D7_0205900: 26S proteasome regulatory subunit RPN1, putative
- PF3D7_0206800: merozoite surface protein 2
- PF3D7_0207400: serine repeat antigen 7
- PF3D7_0207600: serine repeat antigen 5
- PF3D7_0210700: syntaxin, Qa-SNARE family
- PF3D7_0213100: protein SIS1
- PF3D7_0214100: protein transport protein SEC31
- PF3D7_0214900: rhoptry neck protein 6
- PF3D7_0218600: patatin-like phospholipase, putative
- PF3D7_0220000: liver stage antigen 3
- PF3D7_0220100: DnaJ protein, putative
- PF3D7_0223500: erythrocyte membrane protein 1, PfEMP1
- PF3D7_0300100: erythrocyte membrane protein 1, PfEMP1
- PF3D7_0302100: serine/threonine protein kinase
- PF3D7_0302600: ABC transporter B family member 4, putative, ABCB4
- PF3D7_0303200: lipin, putative
- PF3D7_0303300: DNA-directed RNA polymerases I, II, and III subunit RPABC2, putative
- PF3D7_0303500: spindle pole body protein, putative
- PF3D7_0303800: IBR domain protein, putative
- PF3D7_0307500: spindle and kinetochore-associated protein 2, putative
- PF3D7_0308100: zinc finger protein, putative
- PF3D7_0308600: pre-mRNA-processing factor 19, putative
- PF3D7_0309300: N2227-like protein, putative
- PF3D7_0309700: SECIS-binding protein 2, putative
- PF3D7_0310200: phd finger protein, putative
- PF3D7_0312800: 60S ribosomal protein L26, putative
- PF3D7_0313100: ubiquitin-protein ligase, putative
- PF3D7_0316500: kinetochore protein NUF2, putative
- PF3D7_0317200: cdc2-related protein kinase 4
- PF3D7_0317600: 40S ribosomal protein S11, putative
- PF3D7_0318200: DNA-directed RNA polymerase II subunit RPB1
- PF3D7_0319500: RNA-binding protein, putative
- PF3D7_0321600: ATP-dependent RNA helicase ddx42, putative
- PF3D7_0401800: Plasmodium exported protein (PHISTb), unknown function
- PF3D7_0402000: Plasmodium exported protein (PHISTa), unknown function
- PF3D7_0404400: 6-cysteine protein p36
- PF3D7_0404700: dipeptidyl aminopeptidase 3
- PF3D7_0405400: pre-mRNA-processing-splicing factor 8, putative
- PF3D7_0413600: 26S protease regulatory subunit 6B, putative; 26S proteasome AAA-ATPase subunit RPT3
- PF3D7_0419600: ran-specific GTPase-activating protein 1, putative
- PF3D7_0420300: AP2 domain transcription factor
- PF3D7_0424900: Plasmodium exported protein (PHISTa), unknown function
- PF3D7_0501400: interspersed repeat antigen
- PF3D7_0502000: vacuolar protein sorting-associated protein 11, putative
- PF3D7_0503300: serine/arginine-rich splicing factor 12
- PF3D7_0503800: 60S ribosomal protein L31
- PF3D7_0507600: protein caf40, putative
- PF3D7_0508000: 6-cysteine protein
- PF3D7_0508700: pre-mRNA-processing ATP-dependent RNA helicase PRP5, putative
- PF3D7_0509800: phosphatidylinositol 4-kinase beta
- PF3D7_0511500: RNA pseudouridylate synthase, putative
- PF3D7_0511800: inositol-3-phosphate synthase
- PF3D7_0512000: prefoldin subunit 6
- PF3D7_0515700: glideosome-associated protein 40, putative
- PF3D7_0516600: translation initiation factor IF-2 sporozoite surface antigen MB2
- PF3D7_0516800: AP2 domain transcription factor AP2-O2, putative
- PF3D7_0520500: phosphomethylpyrimidine kinase, putative
- PF3D7_0524600: 50S ribosomal protein L12, apicoplast, putative
- PF3D7_0527000: DNA replication licensing factor MCM3, putative
- PF3D7_0527200: ubiquitin carboxyl-terminal hydrolase 14
- PF3D7_0528200: eukaryotic translation initiation factor 3 subunit E, putative
- PF3D7_0528800: nuclear GTP-binding protein, putative
- PF3D7_0530900: formin 1
- PF3D7_0532300: Plasmodium exported protein (PHISTb), unknown function
- PF3D7_0532400: lysine-rich membrane-associated PHISTb protein
- PF3D7_0603400: trophozoite exported protein 1
- PF3D7_0704900: peptide chain release factor 2
- PF3D7_0705400: DNA replication licensing factor MCM7
- PF3D7_0707900: ribosomal protein S8e, putative
- PF3D7_0708400: heat shock protein 90
- PF3D7_0711000: AAA family ATPase, CDC48 subfamily
- PF3D7_0714300: palmitoyltransferase, putative
- PF3D7_0716800: eukaryotic translation initiation factor 3 subunit I, putative
- PF3D7_0717400: queuine tRNA-ribosyltransferase, putative
- PF3D7_0717700: serine--tRNA ligase, putative
- PF3D7_0721600: 40S ribosomal protein S5, putative
- PF3D7_0722100: protein pelota homolog, putative
- PF3D7_0724600: protein kinase, putative
- PF3D7_0724900: kinesin-20, putative
- PF3D7_0726300: DNA mismatch repair protein PMS1, putative
- PF3D7_0727800: cation transporting ATPase, putative
- PF3D7_0728000: eukaryotic translation initiation factor 2 subunit alpha, putative
- PF3D7_0728600: ring zinc finger protein, putative
- PF3D7_0729500: n6-adenosine-methyltransferase mt-a70; METTL3
- PF3D7_0730300: AP2 domain transcription factor AP2-L, putative
- PF3D7_0730800: Plasmodium exported protein, unknown function
- PF3D7_0730900: EMP1-trafficking protein
- PF3D7_0731100: gametocyte exported protein 11 EMP1-trafficking protein
- PF3D7_0731200: Plasmodium exported protein, unknown function
- PF3D7_0802000: glutamate dehydrogenase, putative
- PF3D7_0802800: serine/threonine protein phosphatase 2B catalytic subunit A
- PF3D7_0803100: U3 small nucleolar RNA-associated protein 14, putative
- PF3D7_0803200: filament assembling protein, putative
- PF3D7_0804300: zinc finger protein, putative
- PF3D7_0804900: GTPase-activating protein, putative
- PF3D7_0806500: DnaJ protein, putative
- PF3D7_0807500: proteasome subunit alpha type-6, putative
- PF3D7_0807900: tyrosine--tRNA ligase
- PF3D7_0810600: ATP-dependent RNA helicase dbp1, putative
- PF3D7_0813700: ABC transporter F family member 1, putative, ABCF1
- PF3D7_0814000: 60S ribosomal protein L13-2, putative
- PF3D7_0815300: FAD-dependent monooxygenase, putative
- PF3D7_0818900: PfHsp70-1
- PF3D7_0821500: ribosomal RNA small subunit methyltransferase NEP1, putative
- PF3D7_0825500: protein KRI1, putative
- PF3D7_0827000: ATP-dependent RNA helicase DBP10, putative
- PF3D7_0830700: Plasmodium exported protein (hyp9), unknown function
- PF3D7_0830800: surface-associated interspersed protein 8.2 (SURFIN 8.2)
- PF3D7_0900100: erythrocyte membrane protein 1, PfEMP1
- PF3D7_0903400: ATP-dependent RNA helicase ddx60, putative
- PF3D7_0903900: 60S ribosomal protein L32
- PF3D7_0905900: coatomer subunit beta, putative
- PF3D7_0907200: GTPase-activating protein, putative
- PF3D7_0907400: ATP-dependent protease ATPase subunit ClpY
- PF3D7_0911700: GTP-binding protein, putative
- PF3D7_0912100: zinc finger protein, putative
- PF3D7_0915400: ATP-dependent 6-phosphofructokinase
- PF3D7_0916700: RNA-binding protein musashi, putative
- PF3D7_0916900: zinc finger protein, putative
- PF3D7_0917900: PfHsp70-2
- PF3D7_0918900: gamma-glutamylcysteine synthetase
- PF3D7_0919000: nucleosome assembly protein
- PF3D7_0919900: regulator of chromosome condensation, putative
- PF3D7_0924700: splicing factor 3A subunit 3, putative
- PF3D7_0927600: RNA-binding protein, putative
- PF3D7_0928000: COX6b cytochrome c oxidase subunit 6B, putative
- PF3D7_0930400: zinc finger protein, putative
- PF3D7_0932800: importin alpha re-exporter
- PF3D7_0933000: cstf domain-containing protein, putative
- PF3D7_0935600: gametocytogenesis-implicated protein
- PF3D7_0936800: Plasmodium exported protein (PHISTc), unknown function
- PF3D7_1002200: tryptophan-rich antigen 3
- PF3D7_1002400: transformer-2 protein homolog beta, putative
- PF3D7_1003500: 40S ribosomal protein S20e, putative
- PF3D7_1003700: mkt1 domain-containing protein, putative
- PF3D7_1006200: DNA/RNA-binding protein Alba 3
- PF3D7_1007200: rho GTPase-activating protein, putative
- PF3D7_1008000: histone deacetylase 2
- PF3D7_1011400: proteasome subunit beta type-5
- PF3D7_1011700: DNA repair protein RAD23, putative
- PF3D7_1011800: PRE-binding protein
- PF3D7_1012000: ring zinc finger protein, putative
- PF3D7_1012200: rhoptry associated adhesin
- PF3D7_1013500: phosphoinositide-specific phospholipase C
- PF3D7_1014600: transcriptional coactivator ADA2
- PF3D7_1015300: methionine aminopeptidase 1b, putative
- PF3D7_1015900: enolase
- PF3D7_1017500: myosin essential light chain ELC
- PF3D7_1021800: schizont egress antigen-1
- PF3D7_1021900: PHAX domain-containing protein
- PF3D7_1022000: RNA-binding protein uis12, putative
- PF3D7_1022800: 4-hydroxy-3-methylbut-2-en-1-yl diphosphate synthase (ferredoxin), putative
- PF3D7_1024800: exported protein 3
- PF3D7_1026800: 40S ribosomal protein S2
- PF3D7_1028700: merozoite TRAP-like protein
- PF3D7_1030100: pre-mRNA-splicing factor ATP-dependent RNA helicase PRP22, putative
- PF3D7_1031600: gametocyte exported protein 15 conserved Plasmodium protein, unknown function
- PF3D7_1033100: S-adenosylmethionine decarboxylase/ornithine decarboxylase
- PF3D7_1035700: duffy binding-like merozoite surface protein
- PF3D7_1036700: phosducin-like protein 2, putative
- PF3D7_1038000: antigen UB05
- PF3D7_1038400: gametocyte-specific protein
- PF3D7_1038800: RESA-like protein with PHIST and DnaJ domains? MEC domain-containing protein
- PF3D7_1107700: pescadillo homolog
- PF3D7_1110200: pre-mRNA-processing factor 6, putative
- PF3D7_1114700: cyclin-dependent-like kinase clk3
- PF3D7_1115200: histone-lysine n-methyltransferase set7
- PF3D7_1115700: cysteine proteinase falcipain 2a falcipain 2
- PF3D7_1118300: insulinase, putative
- PF3D7_1118500: nucleolar protein 56, putative
- PF3D7_1118700: myosin light chain B
- PF3D7_1119100: tRNA m(1)G methyltransferase, putative
- PF3D7_1120100: phosphoglycerate mutase, putative
- PF3D7_1121600: parasitophorous vacuole membrane antigen QF 116 exported protein 1 circumsporozoite-related antigen
- PF3D7_1122100: GPI transamidase component GPI16, putative
- PF3D7_1122800: calcium-dependent protein kinase 6
- PF3D7_1123400: eukaryotic peptide chain release factor GTP-binding subunit, putative, erf3
- PF3D7_1123900: 13 kda ribonucleoprotein-associated protein, putative
- PF3D7_1124600: ethanolamine kinase
- PF3D7_1125800: kelch domain-containing protein, putative
- PF3D7_1129600: phosphatidylinositol-4-phosphate 5-kinase, putative
- PF3D7_1129900: apicomplexan amino acid transporter apiat4
- PF3D7_1131800: oxysterol-binding protein, putative
- PF3D7_1134000: PfHsp70-3
- PF3D7_1134100: protein disulfide isomerase, putative
- PF3D7_1136300: tudor staphylococcal nuclease
- PF3D7_1138500: protein phosphatase 2C protein phosphatase PPM2
- PF3D7_1142700: methyltransferase, putative
- PF3D7_1145200: serine/threonine protein kinase, putative
- PF3D7_1146600: ooocyst rupture protein 1, putative
- PF3D7_1148700: Plasmodium exported protein (PHISTc), unknown function gametocyte exported protein 12
- PF3D7_1148800: Plasmodium exported protein (hyp11), unknown function
- PF3D7_1200100: erythrocyte membrane protein 1, PfEMP1
- PF3D7_1201500: XPA binding protein 1, putative
- PF3D7_1206700: eukaryotic translation initiation factor 5, putative
- PF3D7_1209300: telomere repeat-binding zinc finger protein, putative
- PF3D7_1211600: lysine-specific histone demethylase 1, putative
- PF3D7_1211700: DNA replication licensing factor MCM5, putative
- PF3D7_1211900: non-SERCA-type Ca2+ -transporting P-ATPase, ATP4
- PF3D7_1212500: glycerol-3-phosphate 1-O-acyltransferase
- PF3D7_1212700: eukaryotic translation initiation factor 3 subunit A, putative
- PF3D7_1212800: succinate dehydrogenase [ubiquinone] iron-sulfur subunit, mitochondrial
- PF3D7_1216900: DNA-binding chaperone, putative
- PF3D7_1217300: GTP-binding protein ENGA
- PF3D7_1219300: erythrocyte membrane protein 1, PfEMP1
- PF3D7_1220100: pre-mRNA-processing factor 17, putative
- PF3D7_1222300: endoplasmin, putative
- PF3D7_1222600: AP2 domain transcription factor AP-G
- PF3D7_1222700: glideosome-associated protein 45
- PF3D7_1223100: cAMP-dependent protein kinase regulatory subunit
- PF3D7_1223400: phospholipid-transporting ATPase, putative
- PF3D7_1225500: small subunit rRNA processing factor, putative
- PF3D7_1225700: vac14 domain-containing protein, putative
- PF3D7_1226700: U3 small nucleolar RNA-interacting protein 2, putative
- PF3D7_1227800: elongator complex protein 3, putative
- PF3D7_1228300: NIMA related kinase 1
- PF3D7_1228800: WD repeat-containing protein, putative
- PF3D7_1231400: membrane protein icm1
- PF3D7_1232100: 60 kDa chaperonin
- PF3D7_1233000: elongation factor G
- PF3D7_1233900: sentrin-specific protease 1
- PF3D7_1234100: bromodomain protein 5
- PF3D7_1235300: CCR4-NOT transcription complex subunit 4, putative
- PF3D7_1235700: ATP synthase subunit beta, mitochondrial
- PF3D7_1236100: clustered-asparagine-rich protein
- PF3D7_1239200: transcription factor with AP2 domain(s)
- PF3D7_1239700: ATP-dependent zinc metalloprotease FTSH 1
- PF3D7_1241100: polyadenylation factor subunit 2, putative
- PF3D7_1243700: ubiquitin-conjugating enzyme E2, putative
- PF3D7_1246600: pre-mRNA-splicing factor CWC26, putative
- PF3D7_1249300: protein phosphatase PPM4, putative
- PF3D7_1250600: translation initiation factor eIF-2B subunit beta, putative
- PF3D7_1252100: rhoptry neck protein 3
- PF3D7_1253000: gametocyte exported protein 1 gametocyte erythrocyte cytosolic protein
- PF3D7_1253400: acyl-CoA synthetase
- PF3D7_1301500: Plasmodium exported protein (PHISTa), unknown function
- PF3D7_1301700: cx3cl1-binding protein 2, gametocyte exported protein 7, GEXP7
- PF3D7_1301800: surface-associated interspersed protein 13.1 (SURFIN 13.1), pseudogene
- PF3D7_1302700: ATP-dependent RNA helicase dhr1, putative
- PF3D7_1305000: MCL1 domain-containing protein, putative
- PF3D7_1307200: DnaJ protein, putative
- PF3D7_1309400: HORMA domain protein, putative
- PF3D7_1310700: PhIL1-interacting protein PhIP
- PF3D7_1315700: tRNA (adenine(58)-N(1))-methyltransferase catalytic subunit TRM61, putative
- PF3D7_1316500: pre-mRNA-processing factor 40, putative
- PF3D7_1318400: structural maintenance of chromosomes protein 2
- PF3D7_1319100: ubiquitin carboxyl-terminal hydrolase mindy, putative
- PF3D7_1322100: set domain-containing protein 2
- PF3D7_1323100: 60S ribosomal protein L6, putative
- PF3D7_1323200: V-type proton ATPase subunit G, putative
- PF3D7_1324200: micro-fibrillar-associated protein, putative
- PF3D7_1326300: RNA-binding protein, putative
- PF3D7_1327800: ribose-phosphate pyrophosphokinase, putative
- PF3D7_1328100: proteasome subunit beta type-7, putative
- PF3D7_1330800: RNA-binding protein, putative
- PF3D7_1332000: syntaxin, Qa-SNARE family
- PF3D7_1333600: U3 small nucleolar RNA-associated protein 4, putative
- PF3D7_1335000: MSP7-like protein
- PF3D7_1335100: merozoite surface protein 7
- PF3D7_1335400: reticulocyte binding protein 2 homologue a
- PF3D7_1335700: conserved oligomeric golgi complex subunit 3, putative
- PF3D7_1337000: mitochondrial intermediate peptidase, putative
- PF3D7_1337200: 1-deoxy-D-xylulose 5-phosphate synthase
- PF3D7_1337300: exoribonuclease, putative
- PF3D7_1338400: sprt-like domain-containing protein, putative
- PF3D7_1340900: sodium-dependent phosphate transporter, PiT
- PF3D7_1342000: 40S ribosomal protein S6
- PF3D7_1342600: myosin A
- PF3D7_1343000: phosphoethanolamine N-methyltransferase
- PF3D7_1346100: protein transport protein SEC61 subunit alpha
- PF3D7_1347500: DNA/RNA-binding protein Alba 4
- PF3D7_1352800: vacuolar fusion protein MON1, putative
- PF3D7_1353700: reactive oxygen species modulator 1, putative
- PF3D7_1354300: large subunit rRNA methyltransferase, putative
- PF3D7_1356800: serine/threonine protein kinase ark3, putative
- PF3D7_1357200: glutamate--tRNA ligase
- PF3D7_1358100: sas10 domain-containing protein, putative
- PF3D7_1360700: E3 SUMO-protein ligase PIAS, putative
- PF3D7_1365600: DNA topoisomerase 6 subunit b, putative
- PF3D7_1365700: SNARE associated Golgi protein, putative
- PF3D7_1365900: ubiquitin-60S ribosomal protein L40
- PF3D7_1366400: rhoptry protein RHOP148
- PF3D7_1367700: alanine--tRNA ligase
- PF3D7_1368100: 26S proteasome regulatory subunit RPN11, putative
- PF3D7_1368200: ABC transporter E family member 1, putative
- PF3D7_1401100: DnaJ protein, putative
- PF3D7_1402300: 26S proteasome regulatory subunit RPN6
- PF3D7_1409800: CUGBP Elav-like family member 2
- PF3D7_1412400: 1-phosphatidylinositol-3-phosphate 5-kinase
- PF3D7_1412500: actin II
- PF3D7_1414000: 26S proteasome regulatory subunit RPN13, putative
- PF3D7_1416900: prefoldin subunit 2, putative
- PF3D7_1417500: H/ACA ribonucleoprotein complex subunit 4, putative
- PF3D7_1418000: ubiquitin fusion degradation protein UFD1, putative
- PF3D7_1420700: surface protein P113
- PF3D7_1423800: vacuolar protein sorting-associated protein 3, putative
- PF3D7_1424100: 60S ribosomal protein L5, putative
- PF3D7_1426700: phosphoenolpyruvate carboxylase
- PF3D7_1430300: acid phosphatase, putative
- PF3D7_1431000: ribosomal protein L17, mitochondrial, putative
- PF3D7_1431300: large subunit GTPase 1, putative
- PF3D7_1431500: mitogen-activated protein kinase 1
- PF3D7_1434200: calmodulin
- PF3D7_1436000: glucose-6-phosphate isomerase
- PF3D7_1438000: eukaryotic translation initiation factor eIF2A, putative
- PF3D7_1438900: thioredoxin peroxidase 1
- PF3D7_1439300: SAD1/unc domain-containing protein, putative
- PF3D7_1441200: 60S ribosomal protein L1, putative
- PF3D7_1441300: serine/threonine protein kinase, putative
- PF3D7_1445900: ATP-dependent RNA helicase ddx17
- PF3D7_1448600: SNARE protein, putative
- PF3D7_1451100: elongation factor 2
- PF3D7_1451700: calcineurin subunit B
- PF3D7_1451800: sortilin
- PF3D7_1454400: aminopeptidase P
- PF3D7_1457200: thioredoxin 1
- PF3D7_1460800: snRNA-activating protein complex subunit 3, putative
- PF3D7_1462800: glyceraldehyde-3-phosphate dehydrogenase
- PF3D7_1463400: DNA-directed RNA polymerase III subunit RPC4, putative
- PF3D7_1464600: serine/threonine protein phosphatase uis2, putative
- PF3D7_1465100: conserved oligomeric Golgi complex subunit 6, putative
- PF3D7_1473200: DnaJ protein, putative
- PF3D7_1473700: nucleoporin NUP116/NSP116, putative
- PF3D7_1475600: bromodomain protein 4, putative, bdp4
- PF3D7_1475900: kelt protein
- PF3D7_1477500: Plasmodium exported protein (PHISTb), unknown function

Category: Genetic Information Processing > Chromosome structure (Mitosis and Chromosome Separation)
